# PCDHGB6
Type: protein
Organism: Homo sapiens
Identifier: Q9Y5F9
Protein name: Protocadherin gamma-B6

Curated causal relations that act on it:
- PCDHA10 (Protocadherin alpha-10) up-regulates the activity of PCDHGB6 by binding.
  Evidence (PMID 16697637; Homo sapiens, central nervous system): The clustered protocadherins comprise the largest subfamily of the cadherin superfamily and are predominantly expressed in the nervous system. Pcdh-alpha proteins interact with beta1-integrin to promote cell adhesion. They also form oligomers with Pcdh-gamma proteins at the same membrane sites.
- PCDHA2 (Protocadherin alpha-2) up-regulates the activity of PCDHGB6 by binding.
  Evidence (PMID 16697637; Homo sapiens, central nervous system): The clustered protocadherins comprise the largest subfamily of the cadherin superfamily and are predominantly expressed in the nervous system. Pcdh-alpha proteins interact with beta1-integrin to promote cell adhesion. They also form oligomers with Pcdh-gamma proteins at the same membrane sites.